MNXR192375: UDP-alpha-D-glucose:2,4-dihydroxy-7-methoxy-2H-1,4-benzoxazin-3(4H)-one 2-beta-D-glucosyltransferase

Reaction: UDP + H(+) + DIMBOA beta-D-glucoside = DIMBOA + UDP-alpha-D-glucose
Mass and charge balanced.
Compounds:
- UDP (MNXM1102128; chebi:58223), C9H11N2O12P2, charge -3, SMILES O=C1C=CN([C@@H]2O[C@H](COP(=O)([O-])OP(=O)([O-])[O-])[C@@H](O)[C@H]2O)C(=O)N1
- H(+) (MNXM1; mnx:PROTON), H, charge 1, SMILES [H+]
- DIMBOA beta-D-glucoside (MNXM7309; chebi:37573), C15H19NO10, charge 0, SMILES COC1=CC2=C(C=C1)N(O)C(=O)[C@@H](O[C@@H]1O[C@H](CO)[C@@H](O)[C@H](O)[C@H]1O)O2
- DIMBOA (MNXM1108153; chebi:18048), C9H9NO5, charge 0, SMILES COC1=CC2=C(C=C1)N(O)C(=O)C(O)O2
- UDP-alpha-D-glucose (MNXM1364019; chebi:58885), C15H22N2O17P2, charge -2, SMILES O=C1C=CN([C@@H]2O[C@H](COP(=O)([O-])OP(=O)([O-])O[C@H]3O[C@H](CO)[C@@H](O)[C@H](O)[C@H]3O)[C@@H](O)[C@H]2O)C(=O)N1
EC numbers: 2.4.1.202 (2,4-dihydroxy-7-methoxy-2H-1,4-benzoxazin-3(4H)-one 2-D-glucosyltransferase)

The same reaction in each source database:
- KEGG R04579 (UDP-alpha-D-glucose:2,4-dihydroxy-7-methoxy-2H-1,4-benzoxazin-3(4H)-one 2-beta-D-glucosyltransferase): UDP-glucose + DIMBOA <=> UDP + DIMBOA-glucoside
- Rhea 15541: DIMBOA + UDP-alpha-D-glucose = DIMBOA beta-D-glucoside + UDP + H(+)
- SABIO-RK 9155: UDP-D-glucose + DIMBOA = UDP + DIMBOA glucoside
- ModelSEED rxn03144 (UDPglucose:2,4-dihydroxy-7-methoxy-2H-1,4-benzoxazin-3(4H)-one 2-D-glucosyltransferase; 2-D-glucosyltransferase; R04579; UDPglucose:2,4-dihydroxy-7-methoxy-2H-1,4-benzoxazin-3(4H)-one): UDP-glucose + DIMBOA = UDP + DIMBOA glucoside
- ModelSEED rxn15476 (UDPglucose:2,4-dihydroxy-7-methoxy-2H-1,4-benzoxazin-3(4H)-one 2-D-glucosyltransferase; R04579): UDP-glucose + DIMBOA = UDP + (2R)-2-beta-D-Glucopyranosyloxy-4-hydroxy-7-methoxy-(2H)-1,4-benzoxazin-3(4H)-one
- ModelSEED rxn24227 (uridine diphosphoglucose-2,4-dihydroxy-7-methoxy-2H-1,4-benzoxazin-3(4H)-one 2-glucosyltransferase; 2,4-dihydroxy-7-methoxy-2H-1,4-benzoxazin-3(4H)-one 2-D-glucosyltransferase; RXN-7022.c; UDP-glucose:2,4-dihydroxy-7-methoxy-2H-1,4-benzoxazin-3(4H)-one 2-D-glucosyltransferase): DIMBOA + UDP-GLUCOSE = UDP + (2R)-4-hydroxy-7-methoxy-3-oxo-3,4-dihydro-2H-1,4-benzoxazin-2-yl beta-D-glucopyranoside
- ModelSEED rxn24228 (uridine diphosphoglucose-2,4-dihydroxy-7-methoxy-2H-1,4-benzoxazin-3(4H)-one 2-glucosyltransferase; 2,4-dihydroxy-7-methoxy-2H-1,4-benzoxazin-3(4H)-one 2-D-glucosyltransferase; RXN-7022.c.metaexp.CPD-12575; UDP-glucose:2,4-dihydroxy-7-methoxy-2H-1,4-benzoxazin-3(4H)-one 2-D-glucosyltransferase): UDP-glucose + DIMBOA = UDP + (2R)-4-hydroxy-7-methoxy-3-oxo-3,4-dihydro-2H-1,4-benzoxazin-2-yl beta-D-glucopyranoside
